Doxylamine H1-Antihistamine Action
Source: PathBank, through Pathway Commons. Organism: Homo sapiens.
Genes (8): GNAQ, GNB1, GNG2, HRH1, ITPR1, NFKB1, PLCB1, PRKCB
Small molecules (5): 1,2-diacyl-sn-glycerol; 1-phosphatidyl-1D-myo-inositol 4,5-bisphosphate; 1D-myo-inositol 1,4,5-trisphosphate; calcium(2+); histamine
These relations were computed from reaction records, so a cited paper may support only one of the underlying steps.

Network:
histamine affects HRH1 [PMID 2419744, 11238657, 12147327, 16354729, 18360087, 23333628].
1-phosphatidyl-1D-myo-inositol 4,5-bisphosphate is consumed under control of PLCB1 [PMID 11672421, 11752597, 15219998, 15343367, 17376402].
1-phosphatidyl-1D-myo-inositol 4,5-bisphosphate is used to produce 1D-myo-inositol 1,4,5-trisphosphate [PMID 7486687, 10579907, 11399424, 11672421, 11752597, 13678960 and 5 more]; 1,2-diacyl-sn-glycerol.
PLCB1 controls production of 1D-myo-inositol 1,4,5-trisphosphate [PMID 1319997, 1328213, 1708307, 2558572, 3144974, 7683662 and 35 more]; 1,2-diacyl-sn-glycerol [PMID 1333955, 1374290, 1376928, 1599430, 1644792, 1705565 and 20 more].
ITPR1 controls transport of the chemical calcium(2+) [PMID 1693919, 11413485, 12471263, 15545263, 16920709, 17429043 and 5 more].
Found in complexes with one another: GNAQ, GNB1, GNG2, HRH1 [PMID 7972043, 9238069, 10518015, 15004227, 15782186, 16099817 and 3 more].
GNAQ interacts with PLCB1 [PMID 11753430, 12193606, 16754659].
NFKB1 interacts with PRKCB.